SBML model, repository matthiaskoenig/sbmlutils: mouse_ORN_cilia_ModelDB.ode

XPP model
This model was converted from XPP ode format to SBML using sbmlutils-0.1.5a6.
#D.P.Dougherty 2010 #Spiking model of mouse ORN #This is a multi-scale extension of the model in Dougherty et al 2005. PNAS 102(30):10415-10420 #which includes cilium, dendrite, and soma compartments. # #The XPP file is configured to demonstrate a dual-pulse stimulation protocol #with whole cell suction pipette recording showing the slow transduction #current. #
#Alphabetically sorted listing of all model parameters (descriptions given below).
param cap=0.0035 param cc1lin=0.6362 param cc2=20.9869 param ck1lin=10.3615 param ck2=0.5833 param clmax=0.8294 param cnmax=3.6417 param ef=7.9725 param gl=15.4267 param hmc1=1.5965 param hmc2=7.6415 param inf=1.4654 param inhmax=0.98 param k1=2.2748 param k2lin=42.0896 param kI=16.5304 param kinh=1.3875 param kinhcng=0.2242 param n1=5.6384 param n2=3.4161 param ninh=0.4067 param ninhcng=0.6306 param pd=15.4669 param r1=9.4574 param r2=12.5485 param smax=63.0987 param vcl=-7.3248 param vcng=0.4641 param vl=-69.6653
#Parameters descriptions with their units. # #cap #Capacitance of ORN ciliary membrane# nF #cc1lin #Rate at which Ca2+ associates with CaM to form CaCaM # s^-1 #cc2 #Rate at which CaCaM dissociates to Ca2+ and CaM # s^-1 #ck1lin #Rate at which CaCaM activates CaMK # s^-1 #ck2 #Rate at which active CaMK deactivates # s^-1 #clmax #Maximal conductance of ANO2 Cl(Ca) channels # nS #cnmax #Maximal conductance of CNG channels # nS #ef #Maximum calcium efflux (assumed sodium & potassium independent) #s^-1 #gl #Maximum leak (generic) conductance # nS #hmc1 #Concentration of cAMP needed to achieve half-maximal activation (K1/2) of the CNG channel # uM #hmc2 #Concentration of Ca2+ needed to achieve half-maximal activation (K1/2) of the Cl(Ca) channel| # uM #inf #Net calcium inward flux via CNG channel # uM*pC^-1 #inhmax #Maximum inhibition of CNG by CaCAM # unitless #k1 #Receptor affinity for ligand # (um*s)^-1 #k2lin #Rate of G-protein activation per bound receptor complex # s^-1 #kinh #Concentration of aCaMK needed for half-maximal inhibition (IC50) of cAMP production # uM #kinhcng #Concentration of CaCaM needed for half-maximal inhibition of the CNG channel # uM #n1 #Hill coefficient of the CNG channel activation function # unitless #n2 #Hill coefficient of the Cl(Ca) channel activation function # unitless #ninh #Steepness of the decreasing sigmoid representing aCaMK-mediated inhibition of cAMP synthesis # unitless #ninhcng #Steepness of the sigmoid inhcng representing inhibition of CNG channel by CaCaM # unitless #pd #Rate at which a cAMP molecule is degraded by phosphodiesterase # s^-1 #r1 #Rate of unbinding of odorant from receptor # s^-1 #r2 #Rate at which a G-protein becomes deactivate rate # s^-1 #smax #Maximal (uninhibited) rate of cAMP production by adenylyl cyclase per active G-protein # uM*s^-1 #vcl #Reversal potential of Cl(Ca) channels # mV #vcng #Reversal potential of CNG channels # mV #vl #Effective reversal potential for leak current # mV
#Now parameters related to the experimental design:
#Micromolar concentration of odorant at full concentration #Feel free to play with this!!
param ostim=100
#hv defines a heaviside-like pulse but with adjustable steepness parameter. #Use this to describe a "smeared" square wave odorant plume reaching the neuron. #Sharpness of odorant plume param SHARPNESS=0.0001 hv(x,s)=1/(1+exp(-x/s)) #Pulse comes on for 1s at t=1 then on again for 1s at t=5. PULSE(t)=(hv(t-1,SHARPNESS) - hv(t-2,SHARPNESS) + (hv(t-5,SHARPNESS) - hv(t-6,SHARPNESS))) OD(t) = ostim*PULSE(t)
#The vertebrate ORN model has 3 compartments i) Cilia, ii) Dendrite, and iii) Soma. #### Cilia Compartment #### dbLR/dt = k1*OD(t)*(1-bLR)-r1*bLR daG/dt = k2lin*bLR*(1-aG) - r2*aG dcAMP/dt = (aG*smax)/(1 + ((CAMK/kinh)^ninh)) - pd*cAMP dCa/dt = inf*Icng(cAMP,Vcilia) - ef*Ca + (-cc1lin*Ca + cc2*CaCAM) dCaCAM/dt = cc1lin*Ca - cc2*CaCAM dCAMK/dt = ck1lin*CaCAM - ck2*CAMK dVcilia/dt = (1/cap)*(Icng(cAMP,Vcilia) + Icacl(Ca,Vcilia) + Il(Vcilia))
inhcng(CaCAM) = 1+(inhmax-1)*((CaCAM^ninhcng)/(CaCAM^ninhcng + kinhcng^ninhcng))
#Current models: Icng(cAMP,Vcilia) = ((cnmax*cAMP^n1)/(cAMP^n1 + (inhcng(CaCAM)*hmc1)^n1))*(vcng-Vcilia) Icacl(Ca,Vcilia) = ((clmax*Ca^n2)/(Ca^n2 + hmc2^n2))*(vcl-Vcilia) Il(Vcilia) = gl*(vl-Vcilia)
#These auxilliary functions simply model what is actually measured by suction pipette recording #from whole cell.
aux Icilia = -(Icng(cAMP,Vcilia) + Icacl(Ca,Vcilia)) aux WholeCell = -(Icng(cAMP,Vcilia) + Icacl(Ca,Vcilia)) aux Odorant = 100*PULSE(t) #The number 100 is used above simply to give the odorant pulses a nice magnitude when plotted in the #same axes as the currrents. Unfortunately XPP does not have real double y-axis plots. #Anyway, at least you can see the odorant pulses now!
#Initial conditions. Note that we actually run the model to steady-state in the absence #of odorant for 1s before simulation of the experiment. See T0 option below. #
init bLR=1.e-8 init aG=1.e-8 init cAMP=1.e-8 init Ca=1.e-8 init CaCAM=1.e-8 init CAMK=1.e-8 init Vcilia=vl
@ BUT=RunModel:ig,BUT=FitAxes:wf,MAXSTOR=2000000,T0=-1,TOTAL=8.0,BOUND=1000000 @ meth=cvode,TOL=1e-5,ATOL=1e-5,T0=-1,DT=0.00001,DTMIN=0.0001,DTMAX=0.001 @ XLO=0,XHI=8,YLO=-250,YHI=150 @ NPLOT=2,YP=WholeCell,YP2=Odorant
done
This file has been produced by sbmlutils.
Copyright © 2017 Matthias Koenig
Redistribution and use of any part of this model, with or without modification, are permitted provided that the following conditions are met:
Redistributions of this SBML file must retain the above copyright notice, this list of conditions and the following disclaimer.
Redistributions in a different form must reproduce the above copyright notice, this list of conditions and the following disclaimer in the documentation and/or other materials provided with the distribution.


Rules and equations
- d(blr)/dt = k1 * od(t, ostim, sharpness) * (1 - blr) - r1 * blr
- d(ag)/dt = k2lin * blr * (1 - ag) - r2 * ag
- d(camp)/dt = ag * smax / (1 + (camk / kinh)^ninh) - pd * camp
- d(ca)/dt = inf * icng(camp, vcilia, cacam, cnmax, hmc1, inhmax, kinhcng, n1, ninhcng, vcng) - ef * ca + (-cc1lin) * ca + cc2 * cacam
- d(cacam)/dt = cc1lin * ca - cc2 * cacam
- d(camk)/dt = ck1lin * cacam - ck2 * camk
- d(vcilia)/dt = 1 / cap * (icng(camp, vcilia, cacam, cnmax, hmc1, inhmax, kinhcng, n1, ninhcng, vcng) + icacl(ca, vcilia, clmax, hmc2, n2, vcl) + il(vcilia, gl, vl))
- icilia = -(icng(camp, vcilia, cacam, cnmax, hmc1, inhmax, kinhcng, n1, ninhcng, vcng) + icacl(ca, vcilia, clmax, hmc2, n2, vcl))
- wholecell = -(icng(camp, vcilia, cacam, cnmax, hmc1, inhmax, kinhcng, n1, ninhcng, vcng) + icacl(ca, vcilia, clmax, hmc2, n2, vcl))
- odorant = 100 * pulse(t, sharpness)
- t = time

Functions
- max(x, y) = {x if x > y; otherwise y}
- min(x, y) = {x if x < y; otherwise y}
- heav(x) = {0 if x < 0; 0.5 if x = 0; 1 if x > 0; otherwise 0}
- mod(x, y) = {x - y * ceiling(x / y) if x < 0 xor y < 0; otherwise x - y * floor(x / y)}
- hv(x, s) = 1 / (1 + exp((-x) / s))
- pulse(t, sharpness) = hv(t - 1, sharpness) - hv(t - 2, sharpness) + hv(t - 5, sharpness) - hv(t - 6, sharpness)
- od(t, ostim, sharpness) = ostim * pulse(t, sharpness)
- inhcng(cacam, inhmax, kinhcng, ninhcng) = 1 + (inhmax - 1) * cacam^ninhcng / (cacam^ninhcng + kinhcng^ninhcng)
- icng(camp, vcilia, cacam, cnmax, hmc1, inhmax, kinhcng, n1, ninhcng, vcng) = cnmax * camp^n1 / (camp^n1 + (inhcng(cacam, kinhcng, inhmax, ninhcng) * hmc1)^n1) * (vcng - vcilia)
- icacl(ca, vcilia, clmax, hmc2, n2, vcl) = clmax * ca^n2 / (ca^n2 + hmc2^n2) * (vcl - vcilia)
- il(vcilia, gl, vl) = gl * (vl - vcilia)

Parameters
cap = 0.0035; cc1lin = 0.6362; cc2 = 20.9869; ck1lin = 10.3615; ck2 = 0.5833; clmax = 0.8294; cnmax = 3.6417; ef = 7.9725; gl = 15.4267; hmc1 = 1.5965; hmc2 = 7.6415; inf = 1.4654
inhmax = 0.98; k1 = 2.2748; k2lin = 42.0896; ki = 16.5304; kinh = 1.3875; kinhcng = 0.2242; n1 = 5.6384; n2 = 3.4161; ninh = 0.4067; ninhcng = 0.6306; pd = 15.4669; r1 = 9.4574
r2 = 12.5485; smax = 63.0987; vcl = -7.3248; vcng = 0.4641; vl = -69.6653; ostim = 100; sharpness = 0.0001; blr = 1e-08; ag = 1e-08; camp = 1e-08; ca = 1e-08; cacam = 1e-08
camk = 1e-08; vcilia = 0

Initial assignments
- vcilia = vl